Fenretinide (USAN/INN)
KEGG drug D04162

Properties:
- Formula: C26H33NO2
- Exact mass: 391.2511
- Mol weight: 391.54

Efficacy:
- Antineoplastic

Targets:
- NR1B (RAR)

Pathways of the targets:
- Estrogen signaling pathway (hsa04915)
- Pathways in cancer (hsa05200)

Class:
- Vitamin and mineral
- DG01604  Retinol derivative

Classification:
- Drug groups > Vitamin and mineral > DG01604  Retinol derivative
- Target-based classification of drugs > Nuclear receptors > Thyroid hormone like receptors > Retinoic acid receptor (RAR) > NR1B (RAR)

Comment:
- A synthetic derivative of all-trans-Retinoic acid

Cross-references:
- CAS: 65646-68-6
- PubChem: 47206108
- PDB-CCD: FEN[PDBj]
- LigandBox: D04162
- NIKKAJI: J23.263G
